Regulated entity: FANCI
Type: protein
Organism: Homo sapiens
Identifier: Q9NVI1
Protein name: Fanconi anemia group I protein

Curated causal relations that act on it:
ATR (Serine/threonine-protein kinase ATR) up-regulates the activity of FANCI by phosphorylation.
  Evidence (PMID 23723247; Homo sapiens): Alternatively, the locally accumulated ATRIP-ATR might have sufficient activity to phosphorylate FANCI without TOPBP1 stimulation. The results described above and our previous studies clearly indicated that FANCI phosphorylation is mediated by ATR kinase in a manner dependent on the FA core complex and FANCD2 protein.

FANCL (E3 ubiquitin-protein ligase FANCL) up-regulates the activity of FANCI by ubiquitination; acting in Fanconi anemia core complex.
  Evidence (PMID 18985065): Phosphorylation of FANCD2 and Fanconi anemia core components (broken pink circles) affects the efficiency of, but is not essential for, ID ubiquitination by the FA core complex, together with E1 and UBE2T. Analogously, ubiquitination of FANCD2 (solid orange ovals) is essential for DNA repair, activating the ID complex for chromatin binding

Fanconi anemia core complex (complex: FANCG, FANCA, FANCC, FAAP100, FANCM, FANCB, FAAP24, FANCE, FANCF, FANCL) up-regulates the activity of FANCI by ubiquitination.
  Evidence (PMID 18985065): Phosphorylation of FANCD2 and Fanconi anemia core components (broken pink circles) affects the efficiency of, but is not essential for, ID ubiquitination by the FA core complex, together with E1 and UBE2T. Analogously, ubiquitination of FANCD2 (solid orange ovals) is essential for DNA repair, activating the ID complex for chromatin binding

USP1 (Ubiquitin carboxyl-terminal hydrolase 1) down-regulates the activity of FANCI by deubiquitination; target in Fanconi anemia ID complex.
  Evidence (PMID 18985065): Phosphorylation of FANCI may also turn the ubiquitinated ID complex into a poor substrate for deubiquitination by the USP1–UAF1 complex, resulting in increased levels of monoubiquitinated FANCD2.

ATM (Serine-protein kinase ATM) acts, with unknown effect, on FANCI by phosphorylation at Ser730 (LDKSADFsQSTSIGI).
  Evidence (PMID 17412408; Homo sapiens, HEK-293 cell): Three phosphorylation sites were detected in a human KIAA1794 protein: S730, T952, S1121, and two other sites in the mouse protein S555, T558. We renamed the KIAA1794 protein as FANCI, since, as shown below, the locus encoding this protein is mutated in an individual with Fanconi anemia complementation group I